Text mining of the figure suggests these Homo sapiens genes: PCSK6, PIGR, SMPD1, GPSM1, OGT, MED1, RBPJ, AFF4, KMT2A, XAB2, HCFC2, FOXK2

Caption: Deregulated networks in NL-20 cells: Cell-to-cell signaling and interaction, connective tissue disorder, developmental disorder networks induced by ACHN cells defined by Ingenuity Pathway Analysis.
Paper: Effects of cell-cell crosstalk on gene expression patterns in a cell model of renal cell carcinoma lung metastasis. Katarzyna Kaminska, et al. Int J Oncol. 2018 Mar;52(3):768-786. PMC5807041, Figure 17
Pathway figure: Deregulated networks in NL-20 cells: Cell-to-cell signaling and interaction, connective tissue disorder, developmental disorder networks induced by ACHN cells defined by Ingenuity Pathway Analysis
